MNXR165864: vinorine hydroxylase

Reaction: reduced [NADPH--hemoprotein reductase] (MNXM1090405) + vinorine (MNXM1371436) + O2 (MNXM735438) = oxidized [NADPH--hemoprotein reductase] (MNXM1090406) + vomilenine (MNXM726775) + H2O (WATER)
Not balanced or not checked.
Compounds:
- reduced [NADPH--hemoprotein reductase] (MNXM1090405; rheaG:11964)
- vinorine (MNXM1371436; chebi:16791), C21H22N2O2, charge 0, SMILES C/C=C1/CN2C3C[C@@H]1C1[C@@H](OC(C)=O)[C@@]4(C[C@@H]12)C3=NC1=C4C=CC=C1
- O2 (MNXM735438; chebi:15379), O2, charge 0, SMILES O=O
- oxidized [NADPH--hemoprotein reductase] (MNXM1090406; rheaG:11965)
- vomilenine (MNXM726775; chebi:16408), C21H22N2O3, charge 0, SMILES C/C=C1/[C@@H](O)N2[C@H]3C[C@@H]1C1[C@@H](OC(C)=O)[C@@]4(C[C@@H]12)C3=NC1=C4C=CC=C1
- H2O (WATER; mnx:WATER), H2O, charge 0, SMILES [H]O[H]
EC numbers: 1.14.14.104 (vinorine hydroxylase)

The same reaction in each source database:
- Rhea 17257: vinorine + reduced [NADPH--hemoprotein reductase] + O2 = vomilenine + oxidized [NADPH--hemoprotein reductase] + H2O + H(+)
